(4S)-HpDHA (cpd45935) in ModelSEED biochemistry

formula C22H31O4, charge -1, mass 359.484; SMILES CC/C=C\C/C=C\C/C=C\C/C=C\C/C=C\C=C\[C@H](CCC(=O)[O-])OO; InChIKey ZEDAKCUOTOCWJQ-HBUOOPIGSA-M

Synonyms: (4S)-hydroperoxy-(5E,7Z,10Z,13Z,16Z,19Z)-docosahexaenoate

MetaCyc CPD-26019

Formed in:
- O2 + Docosahexaenoic acid => (4S)-HpDHA (rxn58961)
- H2O + 4-HDoHE => 2 GSH + (4S)-HpDHA (rxn59924)